Organism: Cereibacter sphaeroides (strain ATCC 17029 / ATH 2.4.9) (Rhodobacter sphaeroides)

Sub-pathway: phosphatidylethanolamine from CDP-diacylglycerol
Step 2 of 2: Phosphatidylserine decarboxylase proenzyme, gene psd (Rsph17029_2374), UniProt A3PMB0, EC 4.1.1.65
  a 1,2-diacyl-sn-glycero-3-phospho-L-serine + H(+) = a 1,2-diacyl-sn-glycero-3-phosphoethanolamine + CO2 [RHEA:20828]
  Cofactors: pyruvate
  Location: Cell membrane; Peripheral membrane protein
  Evidence for the pathway: by sequence model

Pathway: phosphatidylethanolamine biosynthesis (phospholipid metabolism) in Cereibacter sphaeroides (strain ATCC 17029 / ATH 2.4.9) (Rhodobacter sphaeroides).
